A pathway in Homo sapiens.

Steps of the pathway (the order is not curated; it follows the arrows of the diagram):
1. Phospholipids containging arachidonic acid => Arachidonic acid (catalysed by (Pla2g5, Pla2g6, Pla2g4a, Pla2g4b); dashed line)
2. Arachidonic acid => PGG2 (catalysed by (Ptgs1, Ptgs2); dashed line; Rhea 42597)
3. Arachidonic acid => 5S-HPETE (catalysed by (ALOX5AP, ALOX5); Rhea 17486)
4. Arachidonic acid => 12S-HPETE (catalysed by (ALOX5, ALOX15, ALOX12); Rhea 10429)
5. Arachidonic acid => 15S-HPETE (catalysed by ALOX15B; Rhea 16870)
6. Arachidonic acid => Prostaglandin H2 (catalysed by (PTGS1, PTGS2); Rhea 23729)
7. Arachidonic acid => 5S-HETE (catalysed by ALOX5; dashed line)
8. Arachidonic acid => 11-HETE (dashed line)
9. PGG2 => Prostaglandin H2 (catalysed by (Ptgs1, Ptgs2); dashed line; Rhea 42601)
10. Prostaglandin H2 => Thromboxane A2 (catalysed by TBXAS1; Rhea 17138)
11. Prostaglandin H2 => Prostaglandin I2 (catalysed by PTGIS; Rhea 23581)
12. Prostaglandin H2 => Prostaglandin D2 (catalysed by PTGDS; Rhea 10601)
13. Prostaglandin H2 => Prostaglandin E2 (catalysed by (PTGES2, PTGES); Rhea 12894)
14. Prostaglandin H2 => Prostaglandin F2a (catalysed by PRXL2B; dashed line; Rhea 28215)
15. Prostaglandin H2 => PGD2 (dashed line)
16. Thromboxane A2 -> Thromboxane B2
17. Thromboxane A2 -> Thromboxane A3
18. Prostaglandin I2 => 15-Dehydro-prostaglandin I2 (catalysed by dehydrogenase; Rhea 21421; PMID 6182444)
19. Prostaglandin D2 => Prostaglandin F2a (catalysed by AKR1C3; Rhea 10142)
20. Prostaglandin E2 => Prostaglandin F2a (catalysed by CBR1; Rhea 24510)
21. PGD2 => PGJ2 (dashed line)
22. PGD2 => 15-deoxy-PGD2 (dashed line)
23. PGJ2 => 15-deoxy-PGJ2 (dashed line)
24. 5S-HPETE => 5S-HETE (catalysed by Per- oxidase; Rhea 48621)
25. 5S-HPETE => Leukotriene A4 (catalysed by (ALOX5, ALOX5AP); Rhea 17962)
26. Leukotriene A4 => Leukotriene B4 (catalysed by LTA4H; Rhea 22325)
27. Leukotriene A4 => Leukotriene C4 (catalysed by LTC4S; Rhea 17619)
28. Leukotriene C4 => Leukotriene D4 (catalysed by GGT1; Rhea 31564)
29. Leukotriene D4 => Leukotriene E4 (catalysed by DPEP1; Rhea 48617)
30. 12S-HPETE => 12S-HETE (catalysed by GSH peroxidase; Rhea 50709)
31. 15S-HPETE => 15S-HETE (catalysed by GSH peroxidase; Rhea 48857)

Gene products (23): ALOX5AP, PTGDS, PTGES2, DPEP1, PTGIS, ALOX5, TBXAS1, PTGS1, CBR1, GGT1, ALOX15B, PTGES, LTA4H, PTGS2, PRXL2B, LTC4S, ALOX15, ALOX12, AKR1C3, PLA2G5, PLA2G6, PLA2G4A, PLA2G4B

Small molecules: 5S-HETE, 5S-HPETE, Prostaglandin H2, Leukotriene D4, Thromboxane B2, Prostaglandin I2, Prostaglandin D2, Leukotriene A4, Prostaglandin F2a, Leukotriene C4, Leukotriene E4, 12S-HETE, 15S-HETE, Thromboxane A2, Arachidonic acid, Leukotriene B4, PGD2, 12S-HPETE, 15S-HPETE, Prostaglandin E2, 15-Dehydro-prostaglandin I2, Thromboxane A3, Phospholipids containging arachidonic acid, PGG2, 11-HETE, PGJ2, 15-deoxy-PGJ2, 15-deoxy-PGD2

Pathway name: Eicosanoid synthesis
Organism: Homo sapiens. WikiPathways WP167.
Classified as: inflammatory response pathway; epithelial cell; eicosanoid biosynthetic pathway

In biochemistry, eicosanoids are signaling molecules made by oxidation of twenty-carbon essential fatty acids, (EFAs). They exert complex control over many bodily systems, mainly in inflammation or immunity, and as messengers in the central nervous system. Source: Wikipedia.

This pathway has been updated with information from LIPID MAPS>Eicosanoids.
Metabolites and proteins from this pathway are orange coloured and have an rounded rectangle shape (where an rectangle shape indicates that the node only occures in the LIPID MAPS pathway). 
Reactions occurring in the LIPID MAPS pathways are coloured orange (where a dashed line indicates that the reaction only occures in the LIPID MAPS pathway).

Proteins on this pathway have targeted assays available via the CPTAC Assay Portal

Diagram labels: Cell Membrane
Notes on components:
- 15-Dehydro-prostaglandin I2: Changed 15-oxo-prostaglandin I2 to 15-Dehydro-prostaglandin I2, since the enzyme listed mentions dehydrogenase, and pubchem mentions 15-Dehydro-prostaglandin I2 is created from Prostaglandin I2.
- Phospholipids containging arachidonic acid: AKA glycerophospholipids
Literature for components:
- CBR1: PMID 1597188
- AKR1C3: PMID 10622721
- dehydrogenase: PMID 6182444
References:
- Schieber A et al. (1992) Purification and properties of prostaglandin 9-ketoreductase from pig and human kidney. Identity with human carbonyl reductase. Eur J Biochem. PMID 1597188
- Funk CD (2001) Prostaglandins and leukotrienes: advances in eicosanoid biology. Science. PMID 11729303
- Korff JM et al. (1982) Isolation and properties of an NADP+-dependent PGI2-specific 15-hydroxyprostaglandin dehydrogenase from rabbit kidney. Methods Enzymol. PMID 6182444
- Suzuki-Yamamoto T et al. (1999) cDNA cloning, expression and characterization of human prostaglandin F synthase. FEBS Lett. PMID 10622721